A mathematical model

Compartments: Alvéolo (size 1)

Species
- A_0(tratamento): symbol A_0_tratamento; initial 400000; fixed
- A_I(tratamento): symbol A_I_tratamento; initial 1; fixed
- V(tratamento): symbol V_tratamento; initial 1000; fixed
- N_at(tratamento): symbol N_at_tratamento; initial 10; fixed
- N_in(tratamento): symbol N_in_tratamento; initial 300000; fixed
- M_I(tratamento): symbol M_I_tratamento; initial 0; fixed
- M_0(tratamento): symbol M_0_tratamento; initial 1e+06; fixed
- A_p(tratamento): symbol A_p_tratamento; initial 1; fixed
- Vint(tratamento): symbol Vint_tratamento; initial 10; fixed
- v_int(tratamento): symbol v_int_tratamento; initial 0.00062461; fixed
- H(tratamento): symbol H_tratamento; initial 1; fixed
- N(tratamento): symbol N_tratamento; initial 1.5e-06; fixed
- Q(tratamento): symbol Q_tratamento; initial 1; fixed
- Inib(tratamento): symbol Inib_tratamento; initial 0.929764; fixed
- I_12(tratamento): symbol I_12_tratamento; initial 6; fixed
- I_ab(tratamento): symbol I_ab_tratamento; initial 10; fixed
- I_g(tratamento): symbol I_g_tratamento; initial 30; fixed
- B(tratamento): symbol B_tratamento; initial 1; fixed
- I(tratamento): symbol I_tratamento; initial 0; fixed
- M(tratamento): symbol M_tratamento; initial 1; fixed
- A_0: initial 400000; fixed
- A_I: initial 1; fixed
- V: initial 1000; fixed
- N_at: initial 10; fixed
- N_in: initial 300000; fixed
- M_I: initial 0; fixed
- M_0: initial 1e+06; fixed
- A_p: initial 1; fixed
- Vint: initial 10; fixed
- v_int: initial 0.00062461; fixed
- H: initial 1; fixed
- N: initial 1.5e-06; fixed
- Q: initial 1; fixed
- Inib: initial 0.929764; fixed
- I_12: initial 6; fixed
- I_ab: initial 10; fixed
- I_g: initial 30; fixed
- VL: initial 1010; fixed
- VL(tratamento): symbol VL_tratamento; initial 1010; fixed
- Inib_B: initial 6.36931e-05; fixed

Rules and equations
- v_int_tratamento = Vint_tratamento^m / (Vint_tratamento^m + (p * A_p_tratamento)^m)
- N_tratamento = ro_N * N_at_tratamento
- Inib_tratamento = K_Q^n / (K_Q^n + Q_tratamento^n)
- I_tratamento = {d if time >= 2 and time <= 3; otherwise {d if time >= 7 and time <= 8; otherwise {d if time >= 16 and time <= 17; otherwise {d if time >= 24 and time <= 25; otherwise {d if time >= 30 and time <= 31; otherwise 0}}}}}
- VL_tratamento = V_tratamento + Vint_tratamento
- Inib = K_Q^n / (K_Q^n + Q^n)
- VL = V + Vint
- v_int = Vint^m / (Vint^m + (p * A_p)^m)
- Inib_B = K_B^m / (B_tratamento^m + K_B^m)
- N = ro_N * N_at
- p1 = p / 2
- d(A_0_tratamento)/dt = s - beta_1 * A_0_tratamento * V_tratamento - mu * A_0_tratamento
- d(A_I_tratamento)/dt = beta_1 * A_0_tratamento * V_tratamento - beta_2 * N_at_tratamento * A_I_tratamento - delta * A_I_tratamento
- d(V_tratamento)/dt = eta * p * A_p_tratamento * v_int_tratamento - beta_4 * M_0_tratamento * V_tratamento - beta_1 * A_0_tratamento * V_tratamento - c * V_tratamento
- d(N_at_tratamento)/dt = N_in_tratamento * (kappa_1 * I_ab_tratamento / (K_ab + I_ab_tratamento) + kappa_2 * I_12_tratamento / (K_12 + I_12_tratamento)) * Inib_tratamento - beta_2 * N_at_tratamento * A_I_tratamento - beta_2 * N_at_tratamento * A_p_tratamento - mu_1 * N_at_tratamento - ModelValue_46 * N_tratamento * M_tratamento - ModelValue_36 * N_tratamento * H_tratamento * Inib_B
- d(N_in_tratamento)/dt = kappa_3 - kappa_1 * N_in_tratamento * I_ab_tratamento / (K_ab + I_ab_tratamento) * Inib_tratamento - kappa_2 * N_in_tratamento * I_12_tratamento / (K_12 + I_12_tratamento) * Inib_tratamento - mu_2 * N_in_tratamento
- d(M_I_tratamento)/dt = kappa_4 * M_0_tratamento * I_g_tratamento / (K_g + I_g_tratamento) + beta_4 * M_0_tratamento * V_tratamento - mu_3 * M_I_tratamento
- d(M_0_tratamento)/dt = kappa_0 - kappa_4 * M_0_tratamento * I_g_tratamento / (K_g + I_g_tratamento) - beta_4 * M_0_tratamento * V_tratamento - mu_4 * M_0_tratamento
- d(A_p_tratamento)/dt = delta * A_I_tratamento - beta_2 * N_at_tratamento * A_p_tratamento - eta * A_p_tratamento
- d(Vint_tratamento)/dt = r * Vint_tratamento * (1 - v_int_tratamento) + beta_1 * A_0_tratamento * V_tratamento + beta_4 * M_0_tratamento * V_tratamento - eta * p * A_p_tratamento * v_int_tratamento - beta_2 * (p1 * A_p_tratamento * N_at_tratamento + p1 * A_I_tratamento * N_at_tratamento)
- d(H_tratamento)/dt = ro_H * r * Vint_tratamento * (1 - v_int_tratamento) - mu_H * H_tratamento - ModelValue_36 * N_tratamento * H_tratamento * Inib_B
- d(Q_tratamento)/dt = kappa_Q * N_tratamento * H_tratamento * Inib_B
- d(I_12_tratamento)/dt = k_12 * M_I_tratamento - mu_12 * I_12_tratamento
- d(I_ab_tratamento)/dt = k_ab * (A_I_tratamento + A_p_tratamento) * v_int_tratamento - mu_ab * I_ab_tratamento
- d(I_g_tratamento)/dt = k_g * N_at_tratamento - mu_gamma * I_g_tratamento
- d(B_tratamento)/dt = k_B * N_tratamento * M_tratamento
- d(M_tratamento)/dt = I_tratamento - delta_M * M_tratamento - ModelValue_46 * N_tratamento * M_tratamento
- d(A_0)/dt = s - beta_1 * A_0 * V - mu * A_0
- d(A_I)/dt = beta_1 * A_0 * V - beta_2 * N_at * A_I - delta * A_I
- d(V)/dt = eta * p * A_p * v_int - beta_4 * M_0 * V - beta_1 * A_0 * V - c * V
- d(N_at)/dt = N_in * (kappa_1 * I_ab / (K_ab + I_ab) + kappa_2 * I_12 / (K_12 + I_12)) * Inib - beta_2 * N_at * A_I - beta_2 * N_at * A_p - mu_1 * N_at
- d(N_in)/dt = kappa_3 - kappa_1 * N_in * I_ab / (K_ab + I_ab) * Inib - kappa_2 * N_in * I_12 / (K_12 + I_12) * Inib - mu_2 * N_in
- d(M_I)/dt = kappa_4 * M_0 * I_g / (K_g + I_g) + beta_4 * M_0 * V - mu_3 * M_I
- d(M_0)/dt = kappa_0 - kappa_4 * M_0 * I_g / (K_g + I_g) - beta_4 * M_0 * V - mu_4 * M_0
- d(A_p)/dt = delta * A_I - beta_2 * N_at * A_p - eta * A_p
- d(Vint)/dt = r * Vint * (1 - v_int) + beta_1 * A_0 * V + beta_4 * M_0 * V - eta * p * A_p * v_int - beta_2 * (p1 * A_p * N_at + p1 * A_I * N_at)
- d(H)/dt = ro_H * r * Vint * (1 - v_int) - mu_H * H
- d(Q)/dt = kappa_Q * N * H
- d(I_12)/dt = k_12 * M_I - mu_12 * I_12
- d(I_ab)/dt = k_ab * (A_I + A_p) * v_int - mu_ab * I_ab
- d(I_g)/dt = k_g * N_at - mu_gamma * I_g

Parameters
s = 4000; beta_1 = 1.17228e-06; mu = 0.14; beta_2 = 3.82747e-06; delta = 4; p = 400; c = 10; kappa_1 = 0.52; K_1 = 75; kappa_2 = 0.52; K_2 = 75; mu_1 = 0.07
kappa_3 = 0; mu_2 = 0.0412; kappa_4 = 0.001; K_4 = 75; mu_3 = 0.05; kappa_0 = 0; mu_4 = 0.008; beta_12 = 0.0008; mu_12 = 1.188; beta_gamma = 0.02; mu_gamma = 3; beta_ab = 0.0029
mu_ab = 2.77; beta_4 = 2.77351e-07; c_12 = 0.000252; c_gamma = 0.031; c_ab = 7.2e-06; eta = 2; r = 2.5; epsilon = 0.02; k_H = 2500; mu_H = 1.27887; ro_N = 1.5e-07; K_Q = 3.63838
kappa_Q = 0.77; n = 2; m = 2; ro_H = 8.41595e-05; k_12 = 0.0008; k_ab = 0.0029; k_g = 0.02; K_g = 75; K_12 = 75; K_ab = 75; k_B = 0.698476; K_B = 0.00798105
delta_M = 0.0346574; d = 400; h = 2; kappa_5 = 0.5; c_4 = 0.813001; kappa_6 = 0.5; k_d (k(d)) = 0.125314; c_9 = 6.99e+06; ModelValue_46 (Initial for k_B) = 0.698476; ModelValue_36 (Initial for kappa_Q) = 0.77

Initial assignments
- mu_H = ln(2) / 0.542
- delta_M = ln(2) / 20
- ModelValue_46 = k_B
- ModelValue_36 = kappa_Q

Events
- Evento para manter a carga viral não negativa: when V_tratamento < 0, set V_tratamento = 0

This is COVID-19 immunotherapy A mathematical model (BioModels MODEL2109130003).



We propose a within-host population (ODE) innate immunity model, whose focus is on NK cells and their relevant role in preventing COVID19 from progressing to the acute phase that may eventually lead to the patient’s death. We propose a immunotherapy treatment.